Regulation of endosomal membrane tethering to cleavage furrow during cytokinesis by the FIP3-Rab11 complex (Human)
GO-CAM causal activity model. Organism: Homo sapiens.
Gene products: ARF6, ECT2, EXOC7, KIF23, RAB11A, RAB11FIP3, RACGAP1, RHOA

Steps, upstream to downstream:
1. G protein activity, enabled by RAB11A [curator inference: PMID 20026645]
   input: RAB11FIP3 [PMID 16148947]
   occurs in: endocytic vesicle membrane [PMID 20026645]
   part of: vesicle-mediated transport (part of positive regulation of mitotic cytokinetic process) [PMID 20026645]
   directly positively regulates (+) step 2 (ARF6 G protein activity) [curator inference: PMID 20026645]

2. G protein activity, enabled by ARF6 [author statement supported by traceable reference: PMID 1993656]
   input: RAB11FIP3 [PMID 16148947]
   occurs in: cleavage furrow (part of midbody) [PMID 16148947]
   part of: protein localization to cleavage furrow (part of positive regulation of mitotic cytokinetic process) [PMID 16148947]
   directly positively regulates (+) step 3 (RAB11FIP3 protein-macromolecule adaptor activity) [author statement supported by traceable reference: PMID 1993656]

3. protein-macromolecule adaptor activity, enabled by RAB11FIP3 [direct assay: PMID 16148947]
   happens during: mitotic telophase [PMID 17628206]
   input: RACGAP1 [PMID 18511905]; EXOC7 [PMID 16148947]; ARF6 [PMID 16148947, PMID 17628206]; RAB11A [PMID 16148947]
   occurs in: endocytic vesicle membrane (part of cleavage furrow) [PMID 20026645]
   part of: vesicle-mediated transport (part of protein localization to cleavage furrow (part of positive regulation of mitotic cytokinetic process; primary input ARF6)) [PMID 15601896, PMID 17628206]
   directly positively regulates (+) step 6 (RACGAP1 protein-macromolecule adaptor activity) [direct assay: PMID 16148947]; step 5 (EXOC7 protein-macromolecule adaptor activity) [direct assay: PMID 16148947]
   removes input for (-) step 4 (ECT2 guanyl-nucleotide exchange factor activity) [direct assay: PMID 18511905]

4. guanyl-nucleotide exchange factor activity, enabled by ECT2 [direct assay: PMID 15254234]
   happens during: mitotic anaphase [PMID 18511905]
   input: RACGAP1 [PMID 18511905]; RHOA [PMID 11782313]
   occurs in: midbody [PMID 15545273]
   part of: positive regulation of mitotic cytokinetic process [PMID 16236794]

5. protein-macromolecule adaptor activity, enabled by EXOC7 (part of exocyst) [direct assay: PMID 16148947]
   happens during: mitotic telophase [PMID 16148947]
   occurs in: cleavage furrow (part of midbody) [PMID 16148947]
   part of: obsolete vesicle docking involved in exocytosis (part of positive regulation of mitotic cytokinetic process) [PMID 22420621]

6. protein-macromolecule adaptor activity, enabled by RACGAP1 (part of centralspindlin complex) [direct assay: PMID 11782313]
   happens during: mitotic telophase [PMID 17628206]
   input: KIF23 [PMID 11782313]
   occurs in: midbody [PMID 18511905]
   part of: mitotic cytokinesis [PMID 18511905]